nptx2a (ZFIN:ZDB-GENE-060707-1)
GO-CAM causal activity model. Organism: Danio rerio.

Annotated activities:
- nptx2a acts causally upstream of or within regulation of synaptic transmission, glutamatergic [mutant phenotype: PMID 25466900]